Protein-glutamine gamma-glutamyltransferase 4 (gene TGM4, UniProt P49221, HMDBP00681, locus 3p22-p21.33); also called Fibrinoligase, Prostate transglutaminase, Prostate-specific transglutaminase, TG(P), TGP, TGase P, TGase-4, Transglutaminase P, Transglutaminase-4

Organism: Homo sapiens
EC: 2.3.2.13
General function: Involved in protein-glutamine gamma-glutamyltransferase activity
Specific function: Associated with the mammalian reproductive process. Catalyzes the cross-linking of proteins and the conjugation of polyamines to specific proteins in the seminal tract.
Domains: Transglut_C (PF00927), Transglut_core (PF01841), Transglut_N (PF00868)

Reactions:
Protein glutamine + alkylamine = protein N(5)-alkylglutamine + Ammonia (experimental data)

Associated metabolites:
Calcium; Ammonia; L-Glutamine (PMID 17139284, 17016423, 239698, 849457, 1361314)

Gene Ontology:
Biological process: peptide cross-linking; protein polyamination
Function: transferase activity, transferring amino-acyl groups; protein-glutamine gamma-glutamyltransferase activity; transferase activity, transferring acyl groups; transferase activity; catalytic activity
Molecular function: protein-glutamine gamma-glutamyltransferase activity; metal ion binding
Process: post-translational protein modification; protein modification process; macromolecule modification; peptide cross-linking; metabolic process; macromolecule metabolic process

References:
PMID 15489334, PMID 7916568, PMID 8645175